Text mining of the figure suggests these Drosophila melanogaster genes: vsg, st, Pc, E3, sif, sl

Caption: Mammalian infection is initiated when metacyclic (‘Meta’) forms are inoculated by the bite of an infected tsetse fly. These develop to proliferative bloodstream slender (SL) forms that multiply in the blood to establish the infection. As numbers increase, a parasite-derived factor, stumpy induction factor (SIF), promotes division arrest and the generation of stumpy (ST) forms, commitment to this transition occurring while the parasite is still morphologically slender (this intermediate form has been termed Stumpy*; []). The experimental induction of cells with stumpy characteristics can also be induced by various chemical treatments (8-pCPTcAMP, hydrolysable cAMP and troglitazone) although whether these act via the SIF signalling pathway is unclear. Once stumpy cells are up taken by tsetse flies they transform to procyclic (PC) forms, this being induced in vitro by exposure to citrate/cis-aconitate (CCA), mild acid or pronase treatment. Procyclic forms develop initially as early forms (which express GPEET procyclin), this being down regulated as they transform to late procyclic forms. Asymmetric division of proventricular (PV) forms generates a long and short form, the short form of which is believed to attach to the salivary gland and transform to proliferative epimastigote (‘Epi’) forms, which express BARP and are believed to be capable of sexual exchange. These eventually mature to detached metacyclic forms that express a VSG coat and are ready for transmission to a new mammalian host. Mitochondrial status is indicated inside the circle in boxes, surface antigen expression is indicated outside the circle.
Paper: The cell biology of Trypanosoma brucei differentiation. Katelyn Fenn, et al. Curr Opin Microbiol. ;10(6):539-546. PMC3902322, Figure 1
Pathway figure: The cell biology of Trypanosoma brucei differentiation
